Organism: not recorded

## Function
Corticotropin (ACTH or adrenocorticotropic hormone) is a polypeptide hormone produced and secreted by the pituitary gland. It is an important player in the hypothalamic-pituitary-adrenal axis.

Enzyme or complex: Reteplase (adrenocorticotropin)